Curated chemical-gene interactions, Comparative Toxicogenomics Database
Organism: Mus musculus

Effects on cell and tissue processes:
- the compound results in increased cell death, in Fibroblasts, Cell Line (PMID 17191683)

Compound: cruentaren A (MeSH C516694)
